Network: MPZ interactions
KEGG network element N01938, Homo sapiens
Type: Reference

Definition
MPZ == MPZ -> (PMP22,PMP2,MBP)

Steps
(1) MPZ forms a complex with MPZ.
(2) MPZ activates (PMP22,PMP2,MBP).

Genes
MPZ; myelin protein zero (GeneID 4359)
PMP22; peripheral myelin protein 22 (GeneID 5376)
PMP2; peripheral myelin protein 2 (GeneID 5375)
MBP; myelin basic protein (GeneID 4155)

Network maps
IgSF CAM signaling (nt06546)

Pathways
IGSF CAM signaling (hsa04517)

References
Raasakka A and Kursula P. Flexible Players within the Sheaths: The Intrinsically Disordered Proteins of Myelin in Health and Disease. Cells 9:cells9020470 (2020) doi:10.3390/cells9020470
